Organism: Schizosaccharomyces pombe
Source: Gene Ontology annotations (PomBase)

Activated targets (14):
- SPOM_SPBC36.02C (SPBC36.02c), spermidine family transporter: target of RNA polymerase II cis-regulatory region sequence-specific DNA binding, high-throughput direct assay, PMID 40015273; target of DNA-binding transcription activator activity, RNA polymerase II-specific, experiment, during or as part of cellular response to oxidative stress, PMID 27664222
- bfr1 (SPCC18B5.01c), plasma membrane brefeldin A efflux transporter Bfr1: target of RNA polymerase II cis-regulatory region sequence-specific DNA binding, high-throughput direct assay, PMID 40015273; target of DNA-binding transcription activator activity, RNA polymerase II-specific, direct assay, during or as part of cellular response to oxidative stress, PMID 9585505; target of positive regulation of transcription by RNA polymerase II, mutant phenotype, PMID 22840777
- pmd1 (SPCC663.03), leptomycin transmembrane transporter Pmd1: target of RNA polymerase II cis-regulatory region sequence-specific DNA binding, high-throughput direct assay, PMID 40015273; target of DNA-binding transcription activator activity, RNA polymerase II-specific, direct assay, during or as part of cellular response to oxidative stress, PMID 9585505
- ctt1 (SPCC757.07c), catalase A: target of DNA-binding transcription activator activity, RNA polymerase II-specific, direct assay, PMID 10731689; target of DNA-binding transcription activator activity, RNA polymerase II-specific, mutant phenotype, during or as part of cellular response to oxidative stress, PMID 28652406; target of DNA-binding transcription activator activity, RNA polymerase II-specific, direct assay, during or as part of cellular response to oxidative stress, PMID 9585505; target of positive regulation of transcription by RNA polymerase II, mutant phenotype, during or as part of cellular response to oxidative stress, PMID 22344694
- obr1 (SPAC3C7.14c), NAD(P)H dehydrogenase (quinone): target of DNA-binding transcription activator activity, RNA polymerase II-specific, direct assay, PMID 1448080; target of DNA-binding transcription activator activity, RNA polymerase II-specific, direct assay, during or as part of cellular response to oxidative stress, PMID 9585505
- pof14 (SPAC13D6.01), F-box protein Pof14: target of DNA-binding transcription activator activity, RNA polymerase II-specific, mutant phenotype, during or as part of cellular response to oxidative stress, PMID 17016471
- wis2 (SPAC1B3.03c), cyclophilin family peptidyl-prolyl cis-trans isomerase Wis2: target of DNA-binding transcription activator activity, RNA polymerase II-specific, experiment, during or as part of cellular response to oxidative stress, PMID 27664222
- pho842 (SPAC23D3.12), inorganic phosphate transporter: target of DNA-binding transcription activator activity, RNA polymerase II-specific, experiment, during or as part of cellular response to oxidative stress, PMID 27664222
- hsp90 (SPAC926.04c), Hsp90 chaperone: target of DNA-binding transcription activator activity, RNA polymerase II-specific, experiment, during or as part of cellular response to oxidative stress, PMID 27664222
- sro1 (SPBC1347.11), protein sro1: target of DNA-binding transcription activator activity, RNA polymerase II-specific, experiment, during or as part of cellular response to oxidative stress, PMID 27664222
- SPOM_SPBC1347.14C (SPBC1347.14c), uncharacterized protein: target of DNA-binding transcription activator activity, RNA polymerase II-specific, experiment, during or as part of cellular response to oxidative stress, PMID 27664222
- ssa2 (SPCC1739.13), heat shock protein Ssa2: target of DNA-binding transcription activator activity, RNA polymerase II-specific, experiment, during or as part of cellular response to oxidative stress, PMID 27664222
- srx1 (SPBC106.02c), sulfiredoxin: target of DNA-binding transcription activator activity, RNA polymerase II-specific, mutant phenotype, during or as part of cellular response to oxidative stress, PMID 28652406; target of positive regulation of transcription by RNA polymerase II, mutant phenotype, during or as part of cellular response to oxidative stress, PMID 22344694
- trr1 (SPBC3F6.03), thioredoxin reductase Trr1: target of DNA-binding transcription activator activity, RNA polymerase II-specific, direct assay, during or as part of cellular response to oxidative stress, PMID 9585505; target of positive regulation of transcription by RNA polymerase II, mutant phenotype, during or as part of cellular response to oxidative stress, PMID 22344694

Targets with no stated sign (9):
- SPOM_SPAC750.01 (SPAC750.01), aldo/keto reductase family protein: target of RNA polymerase II cis-regulatory region sequence-specific DNA binding, high-throughput direct assay, PMID 40015273
- alp31 (SPAC8E11.07c), tubulin-specific chaperone cofactor A Alp31: target of RNA polymerase II cis-regulatory region sequence-specific DNA binding, high-throughput direct assay, PMID 40015273
- SPOM_SPAPB24D3.08C (SPAPB24D3.08c), NADP-dependent oxidoreductase: target of RNA polymerase II cis-regulatory region sequence-specific DNA binding, high-throughput direct assay, PMID 40015273
- mxr2 (SPBC216.04c), peptide-methionine (R)-S-oxide reductase Mxr2: target of RNA polymerase II cis-regulatory region sequence-specific DNA binding, high-throughput direct assay, PMID 40015273
- rad3 (SPBC216.05), ATR checkpoint kinase Rad3: target of RNA polymerase II cis-regulatory region sequence-specific DNA binding, high-throughput direct assay, PMID 40015273
- gst2 (SPCC965.07c), glutathione S-transferase Gst2: target of RNA polymerase II cis-regulatory region sequence-specific DNA binding, high-throughput direct assay, PMID 40015273
- SPOM_SPNCRNA.1389 (SPNCRNA.1389), ncRNA: target of RNA polymerase II cis-regulatory region sequence-specific DNA binding, high-throughput direct assay, PMID 40015273
- SPOM_SPNCRNA.1390 (SPNCRNA.1390), ncRNA: target of RNA polymerase II cis-regulatory region sequence-specific DNA binding, high-throughput direct assay, PMID 40015273
- SPOM_SPNCRNA.472 (SPNCRNA.472), ncRNA: target of RNA polymerase II cis-regulatory region sequence-specific DNA binding, high-throughput direct assay, PMID 40015273

Regulon: pap1 regulon
Regulator gene: SPAC1783.07c, DNA-binding transcription factor, oxidative stress-responsive Pap1/Caf3
